# myosin light chain 6
KEGG ortholog K12751
Symbol: MYL6

Pathways:
* Vascular smooth muscle contraction (map04270)
* IgSF CAM signaling (map04517)
* Tight junction (map04530)
* Motor proteins (map04814)
* Oxytocin signaling pathway (map04921)

Functional classification:
* KEGG Orthology (KO) > Brite Hierarchies > Protein families: signaling and cellular processes > Cytoskeleton proteins
* KEGG Orthology (KO) > Brite Hierarchies > Protein families: signaling and cellular processes > Exosome
* Cytoskeleton proteins > Eukaryotic cytoskeleton proteins > Actin filaments / Microfilaments > Actin-binding proteins > Myosins
* Exosome > Exosomal proteins > Exosomal proteins of colorectal cancer cells
* Exosome > Exosomal proteins > Exosomal proteins of bladder cancer cells

Genes in model organisms:
* Homo sapiens (human): MYL6B, MYL6
* Mus musculus (house mouse): Myl6, Myl6b
* Drosophila melanogaster (fruit fly): CG17237, Mlc-c
* Caenorhabditis elegans (nematode): mlc-6, mlc-7, mlc-5
* Rattus norvegicus (rat): 102551071, Myl6bl1, Myl6l2, Myl6
* Danio rerio (zebrafish): zgc:153867, myl6

References:
* Hailstones DL and Gunning PW. Characterization of human myosin light chains 1sa and 3nm: implications for isoform evolution and function. Mol Cell Biol 10:1095-104 (1990) PMID:2304459
